Pathway figure: Metabolic assessment of tumors reveals alternative pathways for Trp catabolism
Paper: Metabolic adaptations of ovarian tumors in patients treated with an IDO1 inhibitor constrains antitumor immune responses. Kunle Odunsi, et al. Sci Transl Med. ;14(636):eabg8402-eabg8402. PMC9311231, F3
Text mining of the figure suggests these Homo sapiens genes: CYP1B1, OGDHL, ACMSD

Caption: (A) Integrated transcriptomic and metabolomics network of Trp and nicotinamide metabolism in tumors from 12 patients. Major paths of Trp and NAD+ metabolism are marked: 1) Kyn generation upstream of kynurenate (Kyna) production and nicotinamide metabolism (blue lines); 2) serotonin and melatonin metabolism (red lines); 3) Preiss-Handler pathway for NAD+synthesis (brown); 4) de novo synthesis pathway for NAD+synthesis (purple); 5) salvage pathway for NAD+synthesis and nicotinamide metabolism (orange). (B) Correlation network of genes and metabolites in Trp metabolism and Nic metabolism pathways clustered by greedy maximization of modularity. Four clusters were identified: cluster Kyn, cluster Ser, cluster NAD, and cluster Nic. (C) Kyn reduction, serotonin elevation, and Nic elevation scores from D00 to D15 in samples evaluated by transcriptomics and metabolomics. (D) Linear regression analysis was performed for associations between changes in SAM:SAH ratio and scores were: the Kyn (R2=0.63) and Nic (R2=0.44) clusters, and serotonin cluster (R2=0.08).
